Data on one enzyme class from the literature (BRENDA) (part 1 of 9)

Enzyme: EC 2.4.1.16: chitin synthase.
Synonyms: AaCHS-1, acetylglucosaminyltransferase, chitin-uridine diphosphate, AgCHS-1, AgCHS-2, Ar-CS1, BcChsVI, CaChs1, CaChs2p, chitin synthase 1, chitin synthase 2, chitin synthase 3, chitin synthase 3a, chitin synthase 4, chitin synthase 5, chitin synthase 6, chitin synthase 7, chitin synthase A, chitin synthase B, chitin synthase II, chitin synthase III, chitin synthase protein 2, chitin synthetase, chitin synthetase I, chitin synthetase II, chitin synthetase III, chitin-UDP acetyl-glucosaminyl transferase 1, chitin-UDP acetyl-glucosaminyl transferase 2, chitin-UDP acetyl-glucosaminyl transferase 3, chitin-UDP acetyl-glucosaminyl transferase 4, chitin-UDP acetyl-glucosaminyl transferase 5, chitin-UDP acetyl-glucosaminyl transferase 6, chitin-UDP acetyl-glucosaminyl transferase 7, chitin-UDP N-acetylglucosaminyltransferase, chitin-uridine diphosphate acetylglucosaminyltransferase, CHS, CHS B, chs-1, chs-2, CHS-3, CHS-6, Chs1, CHS1p, Chs2, CHS2p, CHS3, CHS3a, Chs3p, CHS4, Chs4p, CHS5, CHS6, CHS7, Chs8, chsA, chsB, chsC, chsE, CHSI, CHSIIIa, CHSIIIb, class A chitin synthase, class I CHS, class IV CaChs3p, class IV chitin synthase, class IV CHS, class V chitin synthase, class Vb chitin synthase, class VII chitin synthase, class-A CHS, class-B CHS, class-II chitin synthase 1, CSI, CSII, CSIII, CsmA, CsmB, DmCHS-1, DmCHS-2, DmeChSB, EhCHS-1, EhCHS-2, LcCHS-1, LeChs1, LsCHS-1, Mcs1, More, MsCHS-1, MsCHS1, MsCHS2, myosin motor-like chitin synthase, Ov-chs-2, PdChsVII, TcCHS1, TcCHS2, trans-N-acetylglucosaminosylase, UDP-GlcNAc:chitin 4-alpha-N-acetylglucosaminyltransferase, UmCHS3, UmCHS6, WdCHS1, WdChs3p, WdChs5p
KEGG pathways: Amino sugar and nucleotide sugar metabolism
MetaCyc pathways: chitin biosynthesis
Protein:
- Athelia rolfsii, Apodachlya sp., Neurospora crassa, Agaricus bisporus, Hyalophora cecropia, Trichoplusia ni, Stomoxys calcitrans, Galleria mellonella, Tenebrio molitor, Tribolium brevicornis, Tribolium castaneum, Tribolium confusum, Saccharomyces cerevisiae, Coprinopsis cinerea, Neocallimastix frontalis, Absidia glauca, Candida albicans, Botrytis cinerea, Amylomyces rouxii, Aspergillus nidulans, Amylomyces rouxii IM-80 / CCUG 22422 / CBS 416.77 / CCM F-220 / DSM 1191 / ATCC 24905, Umbelopsis vinacea, Aspergillus flavus, Artemia salina, Choanephora cucurbitarum, Phascolomyces articulosus, Mortierella candelabrum, Mortierella pusilla, Phycomyces blakesleeanus, Rhizopus microsporus var. oligosporus, Ustilago maydis, Aspergillus oryzae, Chlorovirus CVK2, Saprolegnia monoica, Manduca sexta, Lucilia cuprina, Lucilia sp., Meloidogyne artiellia, Aedes aegypti, Drosophila melanogaster, Entamoeba dispar, Entamoeba invadens, Caenorhabditis elegans, Anopheles gambiae, Spodoptera frugiperda, Colletotrichum graminicola, Fusarium graminearum, Fusarium graminearum GZ03643, Aspergillus fumigatus, Saccharomyces cerevisiae CGMCC 2.145, Candida tropicalis, Cryptococcus neoformans, Saccharomyces cerevisiae CGMCC2.145, Candida tropicalis ATCC 750, Exophiala dermatitidis, Fusarium oxysporum, Fusarium verticillioides, Penicillium digitatum, Pyricularia oryzae, Yarrowia lipolytica, Kluyveromyces lactis, Kluyveromyces lactis KHO70, Rhizopus arrhizus, Bombyx mori, Aspergillus fumigatus CEA17, Eurychasma dicksonii, Phytophthora infestans, Fusarium graminearum PH-1, Thalassiosira pseudonana [Cohen 1986, Huizar 1985, Selitrennikoff 1985, Selitrennikoff 1984, Haenseler 1983, Cohen 1982, Mayer 1980, Cohen 1980, Cabib 1987, Pfefferle 1990, Gay 1989, Machida 1993, Faehnrich 1981, Gow 1984, Hardy 1983, Causier 1994, Ulane 1976, Lopez-Romero 1978, Ryder 1977, Rast 1981, Peberdy 1975, Gooday 1975, De Rousett-Hall 1975, Montgomery 1984, Moore 1976]
- further papers [Duran 1978, Horst 1981, Manocha 1985, Adjimani 1985, Kang 1984, Nung Jan 1974, Ruiz-Herrera 1977, Valdivieso 1999, Lucero 2002, Nagahashi 1995, Muller 2002, Kawasaki 2002, Leal-Morales 1997, Gooday 1972, Zimoch 2002, Bulik 2003, Rosa 2000, Fanelli 2005, Ibrahim 2000, Gagou 2002, Zhu 2002, Arakane 2004, Mio 1996, Merzendorfer 2003, Yeager 2004]
- further papers [Selvaggini 2004, Sanz 2005, Munro 2001, Veronico 2001, Gow 1994, Campos-Gongora 2004, Zhang 2005, Grabinska 2007, Ruiz-Herrera 2006, Merzendorfer 2006, Takeshita 2005, Amnuaykanjanasin 2006, Plant 2008, Ke 2009, Cui 2009, Kim 2009, Fukuda 2009, Walker 2008, Jimenez-Ortigosa 2012, Magellan 2010, Devrekanli 2012, Kral 2015, Ji 2014, Ji 2016, Ge 2016]
- further papers [Noureldin 2018, Ji 2019, Li 2020, Fernandes 2016, Rippert 2016, Salgado-Lugo 2016, Xu 2017, Thammahong 2017, Klinter 2019, Liu 2016, Shao 2023]
- 4 isozymes, CHS1-CHS4; Yarrowia lipolytica, Yarrowia lipolytica CXAU1 [Sheng 2013]
- ATCC 96631; Kluyveromyces bulgaricus [Bahmed 2005]
- EhCHS-1; EhCHS-2; Entamoeba histolytica [Campos-Gongora 2004]
- X2180 strains; Saccharomyces cerevisiae, Saccharomyces cerevisiae X2180 [Gautier-Lefebvre 2005]
- an edible basidiomycetous mushroom, class IV chitin synthase isozyme, gene Pochs1; Pleurotus ostreatus [Nishihara 2007b]
- and strain ECY38-38A, isozyme CHS2p encoded by gene CHS2; and strain ECY38-38A, isozymes CHS1p and CHS3p encoded by genes CHS1 and CHS3; Saccharomyces cerevisiae, Saccharomyces cerevisiae YPH499 [Hwang 2007]
- chitin synthase 1 is examide in wild-type strain ATCC 26109 and D3C (MATalphaura3-52), chitin synthase 2 is investigated in a strain D3B freed of chitin synthase 1 by gene disruption; chitin synthetase 1 and 2; Saccharomyces cerevisiae [Leal-Morales 1994b]
- chitin synthase 1, 2 and 3; Saccharomyces cerevisiae [Valdivieso 1999]
- chitin synthase B; Aspergillus nidulans [Tatsuno 1997]
- chitin synthetase 1 and 2; Saccharomyces cerevisiae [Cabib 1991, Orlean 1987]
- chitin synthetase 2; Saccharomyces cerevisiae [Sburlati 1986, Uchida 1996]
- chs-6 gene; isozyme CHS-6; Neurospora crassa N623 [Riquelme 2007]
- class 3 chitin synthase; Exophiala dermatitidis [Wang 2002]
- isoform CHS1; Fusarium asiaticum [Xu 2010]
- isoform CHS2; Manduca sexta [Maue 2009]
- isozyme Chs2; Saccharomyces cerevisiae, Saccharomyces cerevisiae Y3437 [Martinez-Rucobo 2009]
- slime mutant; Neurospora crassa [Leal-Morales 1994a]
- two CHS genes, AgCHS1 and AgCHS2; Anopheles gambiae [Zhang 2013]
- wall-less variant; Neurospora crassa [Selitrennikoff 1979]
- A0A1I9RYC4 (Oriental armyworm); Mythimna separata [Zhai 2017]
- A0A1V0HT57; Phytophthora sojae, Phytophthora sojae P6497 [Cheng 2019]
- A0A286QVM4, A0A286QVM7 (white-backed planthopper; A0A286QVM4: white-backed planthopper; A0A286QVM7: white-backed planthopper); Sogatella furcifera [Wang 2019]
- A6ZKY2 (strains ECY38-38A and YPH499; A6ZKY2: chitin synthase 2; strains ECY38-38A and YPH499); Saccharomyces cerevisiae [Kang 2008]
- B4YIR0 (isoform CHSA); Ostrinia furnacalis [Qu 2011]
- chs (C0LT25); Moniliophthora perniciosa [Souza 2009]
- chs-1 (P29070), chs-3 (P30588), chs-2 (P30589), chs-4 (Q01285), chs-5 (Q7RVP6), chs-6 (Q7S857) (chs-1 (P29070): CHS-1, chitin synthase 1; chs-3 (P30588): CHS-3, chitin synthase 3; chs-2 (P30589): CHS-2, chitin synthase 2; chs-4 (Q01285): CHS-4, chitin synthase 4; chs-5 (Q7RVP6): CHS-5, chitin synthase C; chs-6 (Q7S857): CHS-6, chitin synthase D); Neurospora crassa, Neurospora crassa DSM 1257 [Fajardo-Somera 2015]
- chs-1 (Q4VJB8) (chs-1 (Q4VJB8): fragment); Onchocerca volvulus [Foster 2005]
- chs-1 (Q9GQ90); Dirofilaria immitis [Harris 2000]
- chs-2 (Q4VW80); Brugia malayi [Foster 2005]
- chs-3 (P30588) (chs-6 gene; isozyme CHS-6; chs-3 (P30588): isozyme CHS-3; strain N623, isozyme CHS-3); Neurospora crassa [Riquelme 2007]
- chs-3 (P30588) (isozyme CHS-3; strain N623, isozyme CHS-3); Neurospora crassa DSM 1257 [Riquelme 2007]
- CHS1 (P23316); Candida albicans [Kang 2008]
- CHS1 (P30600); Exophiala dermatitidis [Zheng 2006]
- chs1 (Q9GQC3); Brugia malayi [Harris 2000]
- CHS2 (P14180) (several strains, gene chs2); Saccharomyces cerevisiae [Gyore 2014]
- CHS2 (Q06BR7) (chitin synthase B; gene CHSB); Spodoptera exigua [Kumar 2008]
- chs2 (Q30LK7), chs2 (Q30LS3) (chs2 (Q30LK7): gene chs2, fragment; gene chs2; chs2 (Q30LS3): gene chs2, fragment; gene chs2); Paracoccidioides brasiliensis [Matute 2007]
- chs2 (Q5YCX0) (chitin synthase 2; f. sp. lycopersici, myosin motor-like chitin synthase gene chsVb); Fusarium oxysporum [Martin-Urdiroz 2008]
- CHS3 (A0A1D8PFK5), CHS1 (P23316), CHS2 (P30572), CHS3 (P30573) (CHS3 (A0A1D8PFK5): Chs8; isozyme Chs8, gene CHS8; CHS1 (P23316): Chs1; isozyme Chs1, gene CHS1; CHS2 (P30572): Chs2; isozymeChs2, gene CHS2; CHS3 (P30573): Chs3; isozyme Chs3, gene CHS3); Candida albicans [Lenardon 2007]
- CHS3 (O94191) (isoform Chs3; isoform Chs3); Paracoccidioides brasiliensis [Barreto 2009]
- CHS3 (P29465); Saccharomyces cerevisiae [Cabib 2003, Reyes 2007]
- CHS3 (P29465) (gene chs3coding for the catalytic subunit of the chitin synthase III); Saccharomyces cerevisiae [Schmidt 2008]
- Chs4 (A9XTF8), CHS5 (A9XTF9) (Chs4 (A9XTF8): isoform CHS4; CHS5 (A9XTF9): isoform CHS5); Paracoccidioides brasiliensis [Nino-Vega 2009]
- CHS5 (O13394), CHS6 (O13395), CHS1 (P30598), CHS2 (P30599), CHS7 (Q4P333), CHS3 (Q99126), CHS4 (Q99127); Ustilago maydis [Weber 2006]

References:
[Sburlati 1986] Sburlati, A.; Cabib, E. Chitin synthetase 2, a presumptive participant in septum formation in Saccharomyces cerevisiae (1986), J. Biol. Chem., 261, 15147-15152.
[Cohen 1986] Cohen, E.; Elster, I.; Chet, I. Properties and inhibition of Sclerotium rolfsii chitin synthetase (1986), Pestic. Sci., 17, 175-182.
[Huizar 1985] Huizar, H.E.; Aronson, J.M. Chitin synthase of Apodachlya (1985), Exp. Mycol., 9, 302-309.
[Selitrennikoff 1985] Selitrennikoff, C.P. Chitin synthetase activity of Neurospora crassa (1985), Exp. Mycol., 9, 179-182.
[Selitrennikoff 1984] Selitrennikoff, C.P. Calcofluor white inhibits Neurospora chitin synthetase activity (1984), Exp. Mycol., 8, 269-272.
[Haenseler 1983] Haenseler, E.; Nyhlen, L.E.; Rast, D.M. Isolation and properties of chitin synthetase from Agaricus bisporus (1983), Exp. Mycol., 7, 17-30.
[Cohen 1982] Cohen, E.; Casida, J.E. Properties and inhibition of insect integumental chitin synthetase (1982), Pestic. Biochem. Physiol., 17, 301-306.
[Mayer 1980] Mayer, R.T.; Chen, A.C.; DeLoach, J.R. Characterization of a chitin synthase from the stable fly, Stomoxys calcitrans (1980), Insect Biochem., 10, 549-556.
[Cohen 1980] Cohen, E.; Casida, J.E. Properties of Tribolium gut chitin synthetase (1980), Pestic. Biochem. Physiol., 13, 121-128.
[Cabib 1987] Cabib, E.; Kang, M.S.; Au-Young, J. Chitin synthase from Saccharomyces cerevisiae (1987), Methods Enzymol., 138, 643-649.
[Pfefferle 1990] Pfefferle, W.; Anke, H.; Bross, M.; Steglich, W. Inhibition of solubilized chitin synthase by chlorinated aromatic compounds isolated from Mushroom cultures (1990), Agric. Biol. Chem., 54, 1381-1384.
[Gay 1989] Gay, L.; Hebraud, M.; Girard, V.; Fevre, M. Chitin synthase activity from Neocallimastix frontalis, an anaerobic rumen fungus (1989), J. Gen. Microbiol., 135, 279-283.
[Machida 1993] Machida, S.; Saito, M. Purification and characterization of membrane-bound chitin synthase (1993), J. Biol. Chem., 268, 1702-1707.
[Cabib 1991] Cabib, E. Differential inhibition of chitin synthetases 1 and 2 from Saccharomyces cerevisiae by polyoxin D and nikkomycins (1991), Antimicrob. Agents Chemother., 35, 170-173.
[Faehnrich 1981] Faehnrich, M.; Ahlers, J. Improved assay and mechanism of the reaction catalyzed by the chitin synthase from Saccharomyces cerevisiae (1981), Eur. J. Biochem., 121, 113-118.
[Gow 1984] Gow, L.A.; Selitrennikoff, C.P. Chitin synthetase of Neurospora crassa: inhibition by nikkomycin, polyoxin B, and UDP (1984), Curr. Microbiol., 11, 211-216.
[Hardy 1983] Hardy, J.C.; Gooday, G.W. Stability and zymogenic nature of chitin synthase from Candida albicans (1983), Curr. Microbiol., 9, 51-54.
[Causier 1994] Causier, B.E.; Milling, R.J.; Foster, S.G.; Adams, D.J. Characterization of chitin synthase from Botrytis cinerea (1994), Microbiology, 140, 2199-2205.
[Ulane 1976] Ulane, R.E.; Cabib, E. The activating system of chitin synthetase from Saccharomyces cerevisiae. Purification and properties of the activating factor (1976), J. Biol. Chem., 251, 3367-3374.
[Selitrennikoff 1979] Selitrennikoff, C.P. Chitin synthase activity from the slime variant of Neurospora crassa (1979), Biochim. Biophys. Acta, 571, 224-232.
[Lopez-Romero 1978] Lopez-Romero, E.; Ruiz-Herrera, J.; Bartnicki-Garcia, S. Purification and properties of an inhibitory protein of chitin synthetase from Mucor rouxii (1978), Biochim. Biophys. Acta, 525, 338-345.
[Ryder 1977] Ryder, N.S.; Peberdy, J.F. Chitin synthase in Aspergillus nidulans: properties and proteolytic activation (1977), J. Gen. Microbiol., 99, 69-76.
[Rast 1981] Rast, D.M.; Bartnicki-Garcia, S. Effects of amphotericin B, nystatin, and other polyene antibiotics on chitin synthase (1981), Proc. Natl. Acad. Sci. USA, 78, 1233-1236.
[Peberdy 1975] Peberdy, J.F.; Moore, P.M. Chitin synthase in Mortierella vinacea: properties, cellular location and synthesis in growing cultures (1975), J. Gen. Microbiol., 90, 228-236.
[Gooday 1975] Gooday, G.W.; de Rousset-Hall, A. Properties of chitin synthetase from Coprinus cinereus (1975), J. Gen. Microbiol., 89, 137-145.
[De Rousett-Hall 1975] De Rousett-Hall, A.; Gooday, G.W. A kinetic study of a solubilized chitin synthetase preparation from Coprinus cinereus (1975), J. Gen. Microbiol., 89, 146-154.
[Montgomery 1984] Montgomery, G.W.G.; Adams, D.J.; Gooday, G.W. Studies on the purification of chitin synthase from Coprinus cinereus (1984), J. Gen. Microbiol., 130, 291-297.
[Moore 1976] Moore, P.M.; Peberdy, J.F. A particulate chitin synthase from Aspergillus flavus Link: the properties, location, and levels of activity in mycelium and regenerating protoplast preparations (1976), Can. J. Microbiol., 22, 915-921.
[Duran 1978] Duran, A.; Cabib, E. Solubilization and partial purification of yeast chitin synthetase. Confirmation of the zymogenic nature of the enzyme (1978), J. Biol. Chem., 253, 4419-4425.
[Horst 1981] Horst, M.N. The biosynthesis of crustacean chitin by a microsomal enzyme from larval brine shrimp (1981), J. Biol. Chem., 256, 1412-1419.
[Manocha 1985] Manocha, M.S.; Begum, A. Properties of chitin synthase from mucoraceous hosts of a mycoparasite (1985), Can. J. Microbiol., 31, 6-12.
[Adjimani 1985] Adjimani, J.P.; Manocha, M.S. A comparative study of properties of chitin synthase from two Mortierella species (1985), Can. J. Microbiol., 31, 1035-1040.
[Orlean 1987] Orlean, P. Two chitin synthases in Saccharomyces cerevisiae (1987), J. Biol. Chem., 262, 5732-5739.
[Kang 1984] Kang, M.S.; Elango, N.; Mattia, E.; Au-Young, J.; Robbins, P.W.; Cabib, E. Isolation of chitin synthetase from Saccharomyces cerevisiae. Purification of an enzyme by entrapment in the reaction product (1984), J. Biol. Chem., 259, 14966-14972.
[Nung Jan 1974] Nung Jan, Y. Properties and cellular localization of chitin synthetase in Phycomyces blakesleeanus (1974), J. Biol. Chem., 249, 1973-1979.
[Ruiz-Herrera 1977] Ruiz-Herrera, J.; Lopez-Romero, E.; Bartnicki-Garcia, S. Properties of chitin synthetase in isolated chitosomes from yeast cells of Mucor rouxii (1977), J. Biol. Chem., 252, 3338-3343.
[Leal-Morales 1994a] Leal-Morales, C.A.; Bracker, C.E.; Bartnicki-Garcia, S. Distribution of chitin synthetase and various membrane marker enzymes in chitosomes and other organelles of the slime mutant of Neurospora crassa (1994), Exp. Mycol., 18, 168-179.
[Valdivieso 1999] Valdivieso, M.H.; Duran, A.; Roncero, C. Chitin synthases in yeast and fungi (1999), EXS, 87, 55-69.
[Tatsuno 1997] Tatsuno, K.; Yamada-Okabe, H.; Takagi, M.; Arisawa, M.; Sudoh, M. Properties of yeast expressed Aspergillus nidulans chitin synthase B which is essential for hyphal growth (1997), FEMS Microbiol. Lett., 149, 279-284.
[Uchida 1996] Uchida, Y.; Shimmi, O.; Sudoh, M.; Arisawa, M.; Yamada-Okabe, H. Characterization of chitin synthase 2 of Saccharomyces cerevisiae II: Both full size and processed enzymes are active for chitin synthesis (1996), J. Biochem., 119, 659-666.
[Lucero 2002] Lucero, H.A.; Kuranda, M.J.; Bulik, D.A. A nonradioactive, high throughput assay for chitin synthase activity (2002), Anal. Biochem., 305, 97-105.
[Wang 2002] Wang, Z.; Szaniszlo, P.J. Characterization of WdChs3p, a class III chitin synthase, of Wangiella (Exophiala) dermatitidis, overexpressed in Saccharomyces cerevisiae (2002), Med. Mycol., 40, 283-289.
[Leal-Morales 1994b] Leal-Morales, C.A.; Bracker, C.E.; Bartnicki-Garcia, S. Subcellular localization, abundance and stability of chitin synthetases 1 and 2 from Saccharomyces cerevisiae (1994), Microbiology, 140, 2207-2216.
[Nagahashi 1995] Nagahashi, S.; Sudoh, M.; Ono, N.; Sawada, R.; Yamaguchi, E.; Uchida, Y.; Mio, T.; Takagi, M.; Arisawa, M.; Yamada-Okabe, H. Characterization of chitin synthase 2 of Saccharomyces cerevisiae. Implication of two highly conserved domains as possible catalytic sites (1995), J. Biol. Chem., 270, 13961-13967.
[Muller 2002] Muller, C.; McIntyre, M.; Hansen, K.; Nielsen, J. Metabolic engineering of the morphology of Aspergillus oryzae by altering chitin synthesis (2002), Appl. Environ. Microbiol., 68, 1827-1836.
[Kawasaki 2002] Kawasaki, T.; Tanaka, M.; Fujie, M.; Usami, S.; Sakai, K.; Yamada, T. Chitin synthesis in chlorovirus CVK2-infected Chlorella cells (2002), Virology, 302, 123-131.
[Harris 2000] Harris, M.T.; Lai, K.; Arnold, K.; Martinez, H.F.; Specht, C.A.; Fuhrman, J.A. Chitin synthase in the filarial parasite, Brugia malayi (2000), Mol. Biochem. Parasitol., 111, 351-362.
[Leal-Morales 1997] Leal-Morales, C.A.; Gay, L.; Fevre, M.; Bartnicki-Garcia, S. The properties and localization of Saprolegnia monoica chitin synthase differ from those of other fungi (1997), Microbiology, 143, 2473-2483.
[Gooday 1972] Gooday, G.W. The effect of polyoxin D on morphogenesis in Coprinus cinereus (1972), Biochem. J., 129, 17P-18P.
[Zimoch 2002] Zimoch, L.; Merzendorfer, H. Immunolocalization of chitin synthase in the tobacco hornworm (2002), Cell Tissue Res., 308, 287 -297.
[Bulik 2003] Bulik, D.A.; Olczak, M.; Lucero, H.A.; Osmond, B.C.; Robbins, P.W.; Specht, C.A. Chitin synthesis in Saccharomyces cerevisiae in response to supplementation of growth medium with glucosamine and cell wall stress (2003), Eukaryot. Cell, 2, 886-900.
[Rosa 2000] Rosa, F.; Sargent, T.D.; Rebbert, M.L.; et al. Insect chitin synthase cDNA sequence, gene organization and expression (2000), Eur. J. Biochem., 267, 6025-6043.
[Cabib 2003] Cabib, E.; Schmidt, M. Chitin synthase III activity, but not the chitin ring, is required for remedial septa formation in budding yeast (2003), FEMS Microbiol. Lett., 224, 299-305.
[Fanelli 2005] Fanelli, E.; Di Vito, M.; Jones, J.T.; De Giorgi, C. Analysis of chitin synthase function in a plant parasitic nematode, Meloidogyne artiellia, using RNAi (2005), Gene, 349, 87-95.
[Ibrahim 2000] Ibrahim, G.H; Smartt, C.T.; Kiley, L.M.; Christensen, B.M. Cloning and characterization of a chitin synthase cDNA from the mosquito Aedes aegypti (2000), Insect Biochem. Mol. Biol., 30, 1213-1222.
[Gagou 2002] Gagou,M.E.;Kapsetaki, M.; Turberg, A.; Kafetzopoulos,D. Stage-specific expression of the chitin synthase DmeChSA and DmeChSB genes during the onset of Drosophila metamorphosis (2002), Insect Biochem. Mol. Biol., 32, 141 -146.
[Zhu 2002] Zhu, Y.C.; Specht, C.A.; Dittmer, N.T.; Muthukrishnan, S.; Kanost, M.R.; Kramer, K.J. Sequence of a cDNA and expression of the gene encoding a putative epidermal chitin synthase of Manduca sexta (2002), Insect Biochem. Mol. Biol., 32, 1497 -1506.
[Arakane 2004] Arakane, Y.; Hogenkamp, D.G.; Zhu, Y.C.; Kramer, K.J.; Specht, C.A.; Beeman, R.W.; Kanost, M.R.; Muthukrishnan, S. Characterization of two chitin synthase genes of the red flour beetle,T ribolium castaneum and alternate exon usage in one of the genes during development (2004), Insect Biochem. Mol. Biol., 34, 291 -304.
[Mio 1996] Mio, T.; Sudoh, M.; Satoh, Y.; Nakajima, T.; Arisawa, M.; Yamada-Okabe, H. Role of three chitin synthase genes in the growth of Candida albicans (1996), J. Bacteriol., 178, 2416-2419.
[Merzendorfer 2003] Merzendorfer, H.; Zimoch, L. Chitin metabolism in insects: structure, function and regulation of chitin synthases and chitinases (2003), J. Exp. Biol., 206, 4393-4412.
[Yeager 2004] Yeager, A.R.; Finney, N.S. The first direct evaluation of the two-active site mechanism for chitin synthase (2004), J. Org. Chem., 69, 613-618.
[Selvaggini 2004] Selvaggini, S.; Munro, C.A.; Paschoud, S.; Sanglard, D.; Gow, N.A. Independent regulation of chitin synthase and chitinase activity in Candida albicans and Saccharomyces cerevisiae (2004), Microbiology, 150, 921-928.
[Sanz 2005] Sanz, M.; Carrano, L.; Jimenez, C.; Candiani, G.; Trilla, J.A.; Duran, A.; Roncero, C. Candida albicans strains deficient in CHS7, a key regulator of chitin synthase III, exhibit morphogenetic alterations and attenuated virulence (2005), Microbiology, 151, 2623-2636.
[Munro 2001] Munro, C.A.K.W.; Buchan, A.; Henry, K.; Becker, J.M.; Brown, A.J.; Bulawa, C.E.; Gow, N.A.R. Chs1 of Candida albicans is an essential chitin synthase required for synthesis at the septum and for cell integrity (2001), Mol. Microbiol., 39, 1414-1426.
[Veronico 2001] Veronico, P.; et al. Nematode chitin synthases: gene structure, expression and function in Caenorhabditis elegans and the plant parasitic nematode Meloidogyne artiellia (2001), MOL. GENET. GENOMICS, 266, 28-34.
[Gow 1994] Gow, N.A.R.; Robbins, P.W.; Lester, J.W.; Brown, A.J.P.; Fonzi, W.A.; Chapman, T.; Kinsman, O.S. A hyphal-specific chitin synthase gene (CHS2) is not essential for growth, dimorphism, or virulence of Candida albicans (1994), Proc. Natl. Acad. Sci. USA, 91, 6126-6220.
[Campos-Gongora 2004] Campos-Gongora, E.; Ebert, F.; Willhoeft, U.; Said-Fernandez, S.; Tannich, E. Characterization of chitin synthases from Entamoeba (2004), Protist, 155, 323-330.
[Zheng 2006] Zheng, L.; Mendoza, L.; Wang, Z.; Liu, H.; Park, C.; Kauffman, S.; Becker, J.M.; Szaniszlo, P.J. WdChs1p, a class II chitin synthase, is more responsible than WdChs2p (Class I) for normal yeast reproductive growth in the polymorphic, pathogenic fungus Wangiella (Exophiala) dermatitidis (2006), Arch. Microbiol., 185, 316-329.
[Zhang 2005] Zhang, Y.; Foster, J.M.; Nelson, L.S.; Ma, D.; Carlow, C.K. The chitin synthase genes chs-1 and chs-2 are essential for C. elegans development and responsible for chitin deposition in the eggshell and pharynx, respectively (2005), Dev. Biol., 285, 330-339.
[Grabinska 2007] Grabinska, K.A.; Magnelli, P.; Robbins, P.W. Prenylation of Saccharomyces cerevisiae Chs4p affects chitin synthase III activity and chitin chain length (2007), Eukaryot. Cell, 6, 328-336.
[Gautier-Lefebvre 2005] Gautier-Lefebvre, I.; Behr, J.B.; Guillerm, G.; Muzard, M. Iminosugars as glycosyltransferase inhibitors: synthesis of polyhydroxypyrrolidines and their evaluation on chitin synthase activity (2005), Eur. J. Med. Chem., 40, 1255-1261.
[Ruiz-Herrera 2006] Ruiz-Herrera, J.; Xoconostle-Cazares, B.; Reynaga-Pena, C.G.; Leon-Ramirez, C.; Carabez-Trejo, A. Immunolocalization of chitin synthases in the phytopathogenic dimorphic fungus Ustilago maydis (2006), FEMS Yeast Res., 6, 999-1009.
[Merzendorfer 2006] Merzendorfer, H. Insect chitin synthases: a review (2006), J. Comp. Physiol. B, 176, 1-15.
[Foster 2005] Foster, J.M.; Zhang, Y.; Kumar, S.; Carlow, C.K. Parasitic nematodes have two distinct chitin synthases (2005), Mol. Biochem. Parasitol., 142, 126-132.
[Takeshita 2005] Takeshita, N.; Ohta, A.; Horiuchi, H. CsmA, a class V chitin synthase with a myosin motor-like domain, is localized through direct interaction with the actin cytoskeleton in Aspergillus nidulans (2005), Mol. Biol. Cell, 16, 1961-1970.
[Weber 2006] Weber, I.; Assmann, D.; Thines, E.; Steinberg, G. Polar localizing class V myosin chitin synthases are essential during early plant infection in the plant pathogenic fungus Ustilago maydis (2006), Plant Cell, 18, 225-242.
[Bahmed 2005] Bahmed, K.; Quiles, F.; Wathier, M.; Bonaly, R.; Benallaoua, S.; Pucci, B.; Coulon, J. Use of dansyl N-acetyl glucosamine as substrate for chitin synthetase activities (2005), Proc. Biochem., 40, 2523-2529.
[Amnuaykanjanasin 2006] Amnuaykanjanasin, A.; Epstein, L. A class Vb chitin synthase in Colletotrichum graminicola is localized in the growing tips of multiple cell types, in nascent septa, and during septum conversion to an end wall after hyphal breakage (2006), Protoplasma, 227, 155-164.
[Martinez-Rucobo 2009] Martinez-Rucobo, F.W.; Eckhardt-Strelau, L.; Terwisscha van Scheltinga, A.C. Yeast chitin synthase 2 activity is modulated by proteolysis and phosphorylation (2009), Biochem. J., 417, 547-554.
[Kang 2008] Kang, T.H.; Hwang, E.I.; Yun, B.S.; Shin, C.S.; Kim, S.U. Chitin synthase 2 inhibitory activity of O-methyl pisiferic acid and 8,20-dihydroxy-9(11),13-abietadien-12-one, isolated from Chamaecyparis pisifera (2008), Biol. Pharm. Bull., 31, 755-759.
[Kumar 2008] Kumar, N.S.; Tang, B.; Chen, X.; Tian, H.; Zhang, W. Molecular cloning, expression pattern and comparative analysis of chitin synthase gene B in Spodoptera exigua (2008), Comp. Biochem. Physiol. B, 149, 447-453.
[Riquelme 2007] Riquelme, M.; Bartnicki-Garcia, S.; Gonzalez-Prieto, J.M.; Sanchez-Leon, E.; Verdin-Ramos, J.A.; Beltran-Aguilar, A.; Freitag, M. Spitzenkorper localization and intracellular traffic of green fluorescent protein-labeled CHS-3 and CHS-6 chitin synthases in living hyphae of Neurospora crassa (2007), Eukaryot. Cell, 6, 1853-1864.
[Martin-Urdiroz 2008] Martin-Urdiroz, M.; Roncero, M.I.; Gonzalez-Reyes, J.A.; Ruiz-Roldan, C. ChsVb, a class VII chitin synthase involved in septation, is critical for pathogenicity in Fusarium oxysporum (2008), Eukaryot. Cell, 7, 112-121.
[Schmidt 2008] Schmidt, M.; Drgon, T.; Bowers, B.; Cabib, E. Hyperpolarized growth of Saccharomyces cerevisiae cak1P212S and cla4 mutants weakens cell walls and renders cells dependent on chitin synthase 3 (2008), FEMS Yeast Res., 8, 362-373.
[Matute 2007] Matute, D.R.; Torres, I.P.; Salgado-Salazar, C.; Restrepo, A.; McEwen, J.G. Background selection at the chitin synthase II (chs2) locus in Paracoccidioides brasiliensis species complex (2007), Fungal Genet. Biol., 44, 357-367.
[Reyes 2007] Reyes, A.; Sanz, M.; Duran, A.; Roncero, C. Chitin synthase III requires Chs4p-dependent translocation of Chs3p into the plasma membrane (2007), J. Cell Sci., 120, 1998-2009.
[Plant 2008] Plant, A.; Thompson, P.; Williams, D.M. Stereoselective synthesis of novel uracil polyoxin C conjugates as substrate analogues of chitin synthase (2008), J. Org. Chem., 73, 3714-3724.
[Lenardon 2007] Lenardon, M.D.; Whitton, R.K.; Munro, C.A.; Marshall, D.; Gow, N.A. Individual chitin synthase enzymes synthesize microfibrils of differing structure at specific locations in the Candida albicans cell wall (2007), Mol. Microbiol., 66, 1164-1173.
[Nishihara 2007b] Nishihara, M.; Watanabe, A.; Asada, Y. Isolation, characterization, and expression analysis of a class IV chitin synthase gene from the edible basidiomycetous mushroom Pleurotus ostreatus (2007), Mycoscience, 48, 176-181.
[Hwang 2007] Hwang, E.I.; Lee, Y.M.; Lee, S.M.; Yeo, W.H.; Moon, J.S.; Kang, T.H.; Park, K.D.; Kim, S.U. Inhibition of chitin synthase 2 and antifungal activity of lignans from the stem bark of Lindera erythrocarpa (2007), Planta Med., 73, 679-682.
[Ke 2009] Ke, S.; Liu, F.; Wang, N.; Yang, Q.; Qian, X. 1,3,4-Oxadiazoline derivatives as novel potential inhibitors targeting chitin biosynthesis: Design, synthesis and biological evaluation (2009), Bioorg. Med. Chem. Lett., 19, 332-335.
[Cui 2009] Cui, Z.; Ding, Z.; Yang, X.; Wang, K.; Zhu, T. Gene disruption and characterization of a class V chitin synthase in Botrytis cinerea (2009), Can. J. Microbiol., 55, 1267-1274.
[Kim 2009] Kim, J.E.; Lee, H.J.; Lee, J.; Kim, K.W.; Yun, S.H.; Shim, W.B.; Lee, Y.W. Gibberella zeae chitin synthase genes, GzCHS5 and GzCHS7, are required for hyphal growth, perithecia formation, and pathogenicity (2009), Curr. Genet., 55, 449-459.
[Fukuda 2009] Fukuda, K.; Yamada, K.; Deoka, K.; Yamashita, S.; Ohta, A.; Horiuchi, H. Class III chitin synthase ChsB of Aspergillus nidulans localizes at the sites of polarized cell wall synthesis and is required for conidial development (2009), Eukaryot. Cell, 8, 945-956.
[Xu 2010] Xu, Y.B.; Li, H.P.; Zhang, J.B.; Song, B.; Chen, F.F.; Duan, X.J.; Xu, H.Q.; Liao, Y.C. Disruption of the chitin synthase gene CHS1 from Fusarium asiaticum results in an altered structure of cell walls and reduced virulence (2010), Fungal Genet. Biol., 47, 205-215.
[Maue 2009] Maue, L.; Meissner, D.; Merzendorfer, H. Purification of an active, oligomeric chitin synthase complex from the midgut of the tobacco hornworm (2009), Insect Biochem. Mol. Biol., 39, 654-659.
[Souza 2009] Souza, C.S.; Oliveira, B.M.; Costa, G.G.; Schriefer, A.; Selbach-Schnadelbach, A.; Uetanabaro, A.P.; Pirovani, C.P.; Pereira, G.A.; Taranto, A.G.; Cascardo, J.C.; Goes-Neto, A. Identification and characterization of a class III chitin synthase gene of Moniliophthora perniciosa, the fungus that causes witches broom disease of cacao (2009), J. Microbiol., 47, 431-440.
[Nino-Vega 2009] Nino-Vega, G.A.; Sorais, F.; San-Blas, G. Transcription levels of CHS5 and CHS4 genes in Paracoccidioides brasiliensis mycelial phase, respond to alterations in external osmolarity, oxidative stress and glucose concentration (2009), Mycol. Res., 113, 1091-1096.
[Walker 2008] Walker, L.; Munro, C.; De Bruijn, I.; Lenardon, M.; McKinnon, A.; Gow, N. Stimulation of chitin synthesis rescues Candida albicans from echinocandins (2008), PLoS Pathog., 4, e1000040.
[Barreto 2009] Barreto, L.; Sorais, F.; Salazar, V.; San-Blas, G.; Nino-Vega, G.A. Expression of Paracoccidioides brasiliensis CHS3 in a Saccharomyces cerevisiae chs3 null mutant demonstrates its functionality as a chitin synthase gene (2009), Yeast, 27, 293-300.
[Jimenez-Ortigosa 2012] Jimenez-Ortigosa, C.; Aimanianda, V.; Muszkieta, L.; Mouyna, I.; Alsteens, D.; Pire, S.; Beau, R.; Krappmann, S.; Beauvais, A.; Dufrene, Y.F.; Roncero, C.; Latge, J.P. Chitin synthases with a myosin motor-like domain controls the resistance of Aspergillus fumigatus to echinocandins (2012), Antimicrob. Agents Chemother., 56, 6121-6131.
[Magellan 2010] Magellan, H.; Drujon, T.; Thellend, A.; Piffeteau, A.; Becker, H. Expression in E. coli and characterization of the catalytic domain of Botrytis cinerea chitin synthase (2010), BMC Res. Notes, 3, 299.
[Qu 2011] Qu, M.; Yang, Q. A novel alternative splicing site of class A chitin synthase from the insect Ostrinia furnacalis - gene organization, expression pattern and physiological significance (2011), Insect Biochem. Mol. Biol., 41, 923-931.
[Devrekanli 2012] Devrekanli, A.; Foltman, M.; Roncero, C.; Sanchez-Diaz, A.; Labib, K. Inn1 and Cyk3 regulate chitin synthase during cytokinesis in budding yeasts (2012), J. Cell Sci., 125, 5453-5466.
[Kral 2015] Kral, K.; Bieg, T.; Nawrot, U.; W?odarczyk, K.; Lalik, A.; Hahn, P.; Wandzik, I. New monomeric and dimeric uridinyl derivatives as inhibitors of chitin synthase (2015), Bioorg. Chem., 61, 13-20.
[Ji 2014] Ji, Q.; Yang, D.; Wang, X.; Chen, C.; Deng, Q.; Ge, Z.; Yuan, L.; Yang, X.; Liao, F. Design, synthesis and evaluation of novel quinazoline-2,4-dione derivatives as chitin synthase inhibitors and antifungal agents (2014), Bioorg. Med. Chem., 22, 3405-3413.
[Sheng 2013] Sheng, W.; Yamashita, S.; Ohta, A.; Horiuchi, H. Functional differentiation of chitin synthases in Yarrowia lipolytica (2013), Biosci. Biotechnol. Biochem., 77, 1275-1281.
[Ji 2016] Ji, Q.; Ge, Z.; Ge, Z.; Chen, K.; Wu, H.; Liu, X.; Huang, Y.; Yuan, L.; Yang, X.; Liao, F. Synthesis and biological evaluation of novel phosphoramidate derivatives of coumarin as chitin synthase inhibitors and antifungal agents (2016), Eur. J. Med. Chem., 108, 166-176.
[Fajardo-Somera 2015] Fajardo-Somera, R.A.; Joehnk, B.; Bayram, O.e.; Valerius, O.; Braus, G.H.; Riquelme, M. Dissecting the function of the different chitin synthases in vegetative growth and sexual development in Neurospora crassa (2015), Fungal Genet. Biol., 75, 30-45.
[Zhang 2013] Zhang, X.; Yan Zhu, K. Biochemical characterization of chitin synthase activity and inhibition in the African malaria mosquito, Anopheles gambiae (2013), Insect Sci., 20, 158-166.
[Gyore 2014] Gyore, J.; Parameswar, A.R.; Hebbard, C.F.; Oh, Y.; Bi, E.; Demchenko, A.V.; Price, N.P.; Orlean, P. 2-Acylamido analogues of N-acetylglucosamine prime formation of chitin oligosaccharides by yeast chitin synthase 2 (2014), J. Biol. Chem., 289, 12835-12841.
[Ge 2016] Ge, Z.; Ji, Q.; Chen, C.; Liao, Q.; Wu, H.; Liu, X.; Huang, Y.; Yuan, L.; Liao, F. Synthesis and biological evaluation of novel 3-substituted amino-4-hydroxylcoumarin derivatives as chitin synthase inhibitors and antifungal agents (2016), J. Enzyme Inhib. Med. Chem., 31, 219-228.
[Cheng 2019] Cheng, W.; Lin, M.; Qiu, M.; Kong, L.; Xu, Y.; Li, Y.; Wang, Y.; Ye, W.; Dong, S.; He, S.; Wang, Y. Chitin synthase is involved in vegetative growth, asexual reproduction and pathogenesis of Phytophthora capsici and Phytophthora sojae (2019), Environ. Microbiol., 21, 4537-4547 .
[Noureldin 2018] Noureldin, N.A.; Kothayer, H.; Lashine, E.M.; Baraka, M.M.; Huang, Y.; Li, B.; Ji, Q. Design, synthesis and biological evaluation of novel quinazoline-2,4-diones conjugated with different amino acids as potential chitin synthase inhibitors (2018), Eur. J. Med. Chem., 152, 560-569 .
[Ji 2019] Ji, Q.; Deng, Q.; Li, B.; Li, B.; Shen, Y. Design, synthesis and biological evaluation of novel 5-(piperazin-1-yl)quinolin-2(1H)-one derivatives as potential chitin synthase inhibitors and antifungal agents (2019), Eur. J. Med. Chem., 180, 204-212 .
[Li 2020] Li, B.; Shen, Y.; Wu, H.; Wu, X.; Yuan, L.; Ji, Q. Design, synthesis and biological evaluation of novel 3,4-dihydro-2(1H)-quinolinone derivatives as potential chitin synthase inhibitors and antifungal agents (2020), Eur. J. Med. Chem., 195, 112278 .
[Fernandes 2016] Fernandes, C.; Gow, N.; Goncalves, T. The importance of subclasses of chitin synthase enzymes with myosin-like domains for the fitness of fungi (2016), Fungal Biol. Rev., 30, 1-14 .
[Rippert 2016] Rippert, D.; Heinisch, J.J. Investigation of the role of four mitotic septins and chitin synthase 2 for cytokinesis in Kluyveromyces lactis (2016), Fungal Genet. Biol., 94, 69-78 .
[Salgado-Lugo 2016] Salgado-Lugo, H.; Sanchez-Arreguin, A.; Ruiz-Herrera, J. Heterologous expression of an active chitin synthase from Rhizopus oryzae (2016), Fungal Genet. Biol., 97, 10-17 .
[Xu 2017] Xu, G.; Zhang, J.; Lyu, H.; Liu, J.; Ding, Y.; Feng, Q.; Song, Q.; Zheng, S. BmCHSA-2b, a Lepidoptera specific alternative splicing variant of epidermal chitin synthase, is required for pupal wing development in Bombyx mori (2017), Insect Biochem. Mol. Biol., 87, 117-126 .
[Thammahong 2017] Thammahong, A.; Caffrey-Card, A.K.; Dhingra, S.; Obar, J.J.; Cramer, R.A. Aspergillus fumigatus trehalose-regulatory subunit homolog moonlights to mediate cell wall homeostasis through modulation of chitin synthase activity (2017), mBio, 8, e00056-17 .
[Klinter 2019] Klinter, S.; Bulone, V.; Arvestad, L. Diversity and evolution of chitin synthases in oomycetes (Straminipila Oomycota) (2019), Mol. Phylogenet. Evol., 139, 106558 .
[Zhai 2017] Zhai, Y.; Fan, X.; Yin, Z.; Yue, X.; Men, X.; Zheng, L.; Zhang, W. Identification and functional analysis of chitin synthase A in oriental armyworm, Mythimna separata (2017), Proteomics, 17, 1700165 .
[Liu 2016] Liu, Z.; Zhang, X.; Liu, X.; Fu, C.; Han, X.; Yin, Y.; Ma, Z. The chitin synthase FgChs2 and other FgChss co-regulate vegetative development and virulence in F. graminearum (2016), Sci. Rep., 6, 34975 .
[Wang 2019] Wang, Z.; Yang, H.; Zhou, C.; Yang, W.J.; Jin, D.C.; Long, G.Y. Molecular cloning, expression, and functional analysis of the chitin synthase 1 gene and its two alternative splicing variants in the white-backed planthopper, Sogatella furcifera (Hemiptera Delphacidae) (2019), Sci. Rep., 9, 1087 .
[Shao 2023] Shao, Z.; Ampomah, O.; Vieira, F.R.J.; Dorrell, R.G.; Li, S.; Tirichine, L.; Bulone, V.; Duan, D.; Bowler, C. Characterization of a marine diatom chitin synthase using a combination of meta-omics, genomics, and heterologous expression approaches (2023), mSystems, 8, e0113122.